# Ixotatug vedotin (USAN/INN)
KEGG drug D13340

## Properties
Type: Antibody-drug conjugate

## Efficacy
Antineoplastic

## Targets
CLDN6
TUBB

## Pathways of the targets
Cell adhesion molecule (CAM) interaction (hsa04514)
Tight junction (hsa04530)
Leukocyte transendothelial migration (hsa04670)

## Classification
Target-based classification of drugs > Not elsewhere classified > Cellular process > Cytoskeleton > TUBB

## Cross-references
CAS: 3018937-00-0
PubChem: 528799043
